A compound

Properties:
* Formula: CHOR

Reactions:
* (2R)-2-Hydroxy-long-chain fatty acyl-CoA <=> this compound + Formyl-CoA (R12800, EC 4.1.2.63)

This compound is Long-chain fatty aldehyde.
KEGG compound C22406

Comment:
* Generic compound in reaction hierarchy

Cross-references:
* PubChem: 497619766
